Pathway figure: RIG-I, MDA5, LGP2, PKR, and TLRs3/7/8 are activated during viral infection in the presence of non-self dsRNA
Paper: The Role of Nucleic Acid Sensing in Controlling Microbial and Autoimmune Disorders. Keesha M. Matz, et al. Int Rev Cell Mol Biol. 2019;345:35-136. PMC6445394, F1
Text mining of the figure suggests these Homo sapiens genes: MAVS, USP18, ADAR, TLR3, TLR7, FADD, MYD88, IRF3, STAT1, STAT2, TBK1
Text mining of the figure suggests these Mus musculus genes: Mavs, Usp18, Adar, Tlr3, Tlr7, Fadd, Myd88, Irf7, Stat1, Stat2, Tbk1

Caption: RIG-I, MDA5, LGP2, PKR, and TLRs3/7/8 are activated during viral infection in the presence of non-self dsRNA. RIG-I recognizes short dsRNA and non-self ssRNA with 5′-triphosphate or 5′-diphosphate, while MDA5 recognizes long dsRNA. LGP2 acts upstream to regulate RIG-I and MDA5 activation in the presence of dsRNA. RIG-I and MDA5 interact with MAVS adaptor protein located on the mitochondrial membrane. MAVS then activates FADD/RIP1 and TBK1/IKKε protein kinases that induce nuclear translocation of NF-κB and IRF3 following phosphorylation of IκBα or IRF3. PKR is also activated in the presence of dsRNA and it transmits activation signals through NF-κB. Endolysosomal TLRs3 and 7/8 lead to TBK1 and IRF7 activation via adaptors TRIF and MyD88, respectively. NF-κB, IRF3, and IRF7 are transcription factors that induce proinflammatory cytokine production, including IFN-β. Autoamplification of IFN signaling occurs through activation of the Jak/STAT pathway upon IFN-β binding. While IFN-stimulated genes spread antiviral signals to surrounding cells, viral proteins inhibit multiple steps of these pathways (see ). Inhibitors of these signaling pathway also work to control activation signals and dysfunctions in these molecules can contribute to various autoimmune disorders. For example, P58IPK inhibits PKR while USP18 and ADAR suppress MDA5 activity (see ).
